Reaction: Glutaredoxin (oxidized) (MNXM729075) + 2-phenylpropan-2-ol (MNXM9617) + H2O (WATER) = Glutaredoxin (reduced) (MNXM741333) + cumene hydroperoxide (MNXM8468)
Mass and charge balanced.
Compounds:
- Glutaredoxin (oxidized) (MNXM729075; biggM:grxox), C6H7NO2S2*2, charge 0, SMILES [*]C(=O)C1CSSCC([*])C(=O)N1
- 2-phenylpropan-2-ol (MNXM9617; chebi:131607), C9H12O, charge 0, SMILES CC(C)(O)C1=CC=CC=C1
- H2O (WATER; mnx:WATER), H2O, charge 0, SMILES [H]O[H]
- Glutaredoxin (reduced) (MNXM741333; biggM:grxrd), C6H9NO2S2*2, charge 0, SMILES [*]C(=O)C(CS)NC(=O)C([*])CS
- cumene hydroperoxide (MNXM8468; chebi:78673), C9H12O2, charge 0, SMILES CC(C)(OO)C1=CC=CC=C1

The same reaction in each source database:
- SABIO-RK: Reduced thioredoxin + Cumene hydroperoxide = H2O + Oxidized thioredoxin + 2-Phenyl-2-propanol

Names: prostamide/prostaglandin F2alpha synthase
EC numbers: 1.11.1.15 (Transferred entry: 1.11.1.24, 1.11.1.25, 1.11.1.26, 1.11.1.27, 1.11.1.28 and 1.11.1.29); 1.11.1.20 (prostamide/prostaglandin F2alpha synthase)
Source identifiers: SABIO-RK 11214
MetaNetX MNXR130313
